MNXR117589: intermediate cleaving peptidase 55

Reaction: an MPP-processed mitochondrial protein + H2O = a fully-processed mitochondrial protein + C-terminal proteinogenic amino-acid residue
Not balanced or not checked.
Compounds:
- an MPP-processed mitochondrial protein (MNXM1096811; metacycM:MPP-processed-mitochonrial-proteins)
- H2O (WATER; mnx:WATER), H2O, charge 0, SMILES [H]O[H]
- a fully-processed mitochondrial protein (MNXM21204; metacycM:Processed-Mitochondrial-Proteins)
- C-terminal proteinogenic amino-acid residue (MNXM729060; chebi:90782), C2H2NO2*2, charge -1, SMILES [*]N[C@@H]([*])C(=O)[O-]
EC numbers: 3.4.11.26 (intermediate cleaving peptidase 55)

The same reaction in each source database:
- MetaCyc RXN-12488: an MPP-processed mitochondrial protein + H2O => a fully-processed mitochondrial protein + a peptide
